Reaction: a [methyl-Co(III) methoxylated-aromatic-compound-specific corrinoid protein] (MNXM1561000) + guaiacol (MNXM731226) = a [Co(I) methoxylated-aromatic-compound-specific corrinoid protein] (MNXM1562799) + H(+) (MNXM1) + veratrole (MNXM88792)
Mass and charge balanced.
Compounds:
- a [methyl-Co(III) methoxylated-aromatic-compound-specific corrinoid protein] (MNXM1561000; metacycM:Methyl-MtoC-Proteins), C55H82CoN14O9*2, charge 1, SMILES [*]N[C@@H](CC1=CNC=[N+]1[Co-3]123(C)N4C5=C(C)C6=[N+]1C(=CC1=[N+]2C(=C(C)C2=[N+]3[C@@](C)([C@H]4[C@H](CC(N)=O)[C@@]5(C)CCC(=O)NC[C@@H](C)O)[C@@](C)(CC(N)=O)[C@@H]2CCC(N)=O)[C@@](C)(CC(N)=O)[C@@H]1CCC(N)=O)C(C)(C)[C@@H]6CCC(N)=O)C([*])=O
- guaiacol (MNXM731226; chebi:28591), C7H8O2, charge 0, SMILES COC1=CC=CC=C1O
- a [Co(I) methoxylated-aromatic-compound-specific corrinoid protein] (MNXM1562799; metacycM:Co1-MtoC-Proteins), C54H79CoN14O9*2, charge 0, SMILES [*]N[C@@H](CC1=CNC=[N+]1[Co-4]123N4C5=C(C)C6=[N+]1C(=CC1=[N+]2C(=C(C)C2=[N+]3[C@@](C)([C@H]4[C@H](CC(N)=O)[C@@]5(C)CCC(=O)NC[C@@H](C)O)[C@@](C)(CC(N)=O)[C@@H]2CCC(N)=O)[C@@](C)(CC(N)=O)[C@@H]1CCC(N)=O)C(C)(C)[C@@H]6CCC(N)=O)C([*])=O
- H(+) (MNXM1; mnx:PROTON), H, charge 1, SMILES [H+]
- veratrole (MNXM88792; chebi:59114), C8H10O2, charge 0, SMILES COC1=CC=CC=C1OC

The same reaction in each source database:
- MetaCyc: veratrole + a [Co(I) methoxylated-aromatic-compound-specific corrinoid protein] + H+ => guaiacol + a [methyl-Co(III) methoxylated-aromatic-compound-specific corrinoid protein]

Names: methoxylated aromatic compound--corrinoid protein Co-methyltransferase
EC numbers: 2.1.1.382 (methoxylated aromatic compound--corrinoid protein Co-methyltransferase)
Source identifiers: MetaCyc RXN-22573
MetaNetX MNXR199397
